Organism: Candida glabrata CBS138
Source: YEASTRACT+
Targets: 5 genes: 2 with DNA binding evidence, 5 with expression evidence, 2 with both
Sign: positive means that the factor raises the gene's expression

ChIP (direct evidence; PMID 39440948). Strain CBS138. Condition: YPD medium hypoxia. Genes bound (2):
ERG11, ERG3

RT-PCR - wt vs TF mutant (indirect evidence; PMID 39440948). Strain CBS138. Condition: SC medium. Genes positively regulated (2):
CYC1, ERG3

RT-PCR - wt vs TF mutant (indirect evidence; PMID 39440948). Strain CBS138. Condition: SC medium + fluconazole. Genes positively regulated (3):
CYC1, ERG3, ERG5

RT-PCR - wt vs TF double mutant (indirect evidence; PMID 39440948). Strain CBS138. Condition: YPD medium hypoxia. Genes negatively regulated (4):
ERG11, ERG2, ERG3, ERG5

Regulon: HAP1B regulon
Systematic name: CAGL0K05841g
